MIR485 (Homo sapiens): relations recorded in Comparative Toxicogenomics Database

MIR485 is affected by benzo[a]pyrene [PMID 27901495]; formaldehyde [PMID 21147603]; progesterone [PMID 22950660].